PPIE (Homo sapiens): relations recorded in HumanCyc
These relations were computed from reaction records, so a cited paper may support only one of the underlying steps.

PPIE controls consumption of peptidylproline (omega=180).
PPIE controls production of peptidylproline (omega=0).